Curated chemical-gene interactions, Comparative Toxicogenomics Database
Organism: Mus musculus

The compound results in increased expression of mRNA:
- Alkbh5, Fto, Mettl14, Wtap, Ythdf2 (PMID 38157273)

The compound results in increased expression of protein:
- Mettl3, Wtap (PMID 38157273)

The compound results in increased methylation of 3' UTR:
- Eif2ak2 (PMID 38157273)

The compound results in decreased expression of protein:
- Ly6c1 (PMID 38157273)

Effects on cell and tissue processes:
- the compound results in increased mRNA methylation, in Macrophages, Cell Line (PMID 38157273)

Compound: 2,4,6-trichlorophenol (MeSH C024564)
